rotenoid biosynthesis II (MetaCyc pathway; reactions matched in BKMS-react)

- no enzyme assigned: rot-2'-enonate + H+ + oxidized electron carrier = deguelin + reduced two electron carrier
   note: natural substrates, generic
   ids: MetaCyc RXN-11206
- no enzyme assigned: rot-2'-enonate + oxidized electron carrier + H+ = rotenone + reduced two electron carrier
   note: natural substrates, generic
   ids: MetaCyc RXN-9061
- no enzyme assigned: deguelin = tephrosin
   note: No enzyme that performs this experiment has been identified to date. Therefore, the oxygen donor remains unknown and the reaction is left in an unbalanced state. This is a hypothetical reaction that has not been directly proven by radiotracer or other experimental means |CITS: [LAMBERT93]|.; natural substrates
   ids: MetaCyc RXN-11207
- no enzyme assigned: rotenone = rotenolone
   note: No enzyme that performs this experiment has been identified to date. Therefore, the oxygen donor remains unknown and the reaction is left in an unbalanced state. This is a hypothetical reaction that has not been directly proven by radiotracer or other experimental means |CITS: [LAMBERT93]|.; natural substrates
   ids: MetaCyc RXN-11208
Gene names in square brackets are Swiss-Prot proteins with that EC number.